EC 2.1.1.6: catechol O-methyltransferase (BRENDA) (part 5 of 9)
Reaction: S-adenosyl-L-methionine + a catechol = S-adenosyl-L-homocysteine + a guaiacol

Inhibitors (-) (continued):
- tropolone (complete inhibition at 0.25 mM); Homo sapiens [Yasuda 2009]
- U-0521; Cricetulus griseus, Homo sapiens [Percy 1999, Bonifacio 2007]
- Vitex agnus-cactus leaf extract (mixed type inhibition); Sus scrofa domesticus [Yalcin 2010]

Ki:
- 0.000001 mM for 3-chloro-5,6-dihydroxy-7-nitro-1-benzothiophene-2-carboxylic acid (Ki value below 0.000001 mM, pH not specified in the publication, temperature not specified in the publication); Homo sapiens [Rautio 2010]
- 0.000001 mM for 6-methyl-9-[(5E)-5,6,7-trideoxy-7-[5-(4-fluorophenyl)-2,3-dihydroxybenzamido]-beta-D-ribo-hept-5-enofuranosyl]purine (liver homogenate, substrate benzene-1,2-diol, pH 7.6, 37°C); Rattus norvegicus [Ellermann 2011]
- 0.0000011 mM for isopropyl-3-chloro-5,6-dihydroxy-7-nitrobenzo[b]thiophene-2-carboxylate (pH not specified in the publication, temperature not specified in the publication); Homo sapiens [Rautio 2010]
- 0.0000013 mM for butyl-3-chloro-5,6-dihydroxy-7-nitrobenzo[b]thiophene-2-carboxylate (pH not specified in the publication, temperature not specified in the publication); Homo sapiens [Rautio 2010]
- 0.0000016 mM for (5-methyl-2-oxo-1,3-dioxol-4-yl)methyl-3-chloro-5,6-dihydroxy-7-nitrobenzo[b]thiophene-2-carboxylate (pH not specified in the publication, temperature not specified in the publication); Homo sapiens [Rautio 2010]
- 0.000002 mM for N-[(2E)-3-[(2R,3S,4R,5R)-5-(6-amino-9H-purin-9-yl)-3,4-dihydroxytetrahydrofuran-2-yl]prop-2-en-1-yl]-2,3-dihydroxy-5-nitrobenzamide (liver homogenate, substrate benzene-1,2-diol, pH 7.6, 37°C); Rattus norvegicus [Ellermann 2011]
- 0.0000022 mM for methyl-3-chloro-5,6-dihydroxy-7-nitrobenzo[b]thiophene-2-carboxylate (pH not specified in the publication, temperature not specified in the publication); Homo sapiens [Rautio 2010]
- 0.000006 mM for (2-amino-3-methylbutanoyloxy)methyl-3-chloro-5,6-dihydroxy-7-nitrobenzo[b]thiophene-2-carboxylate (pH not specified in the publication, temperature not specified in the publication); Homo sapiens [Rautio 2010]
- 0.000007 mM for N-[(2E)-3-[(2R,3S,4R,5R)-5-(6-amino-9H-purin-9-yl)-3,4-dihydroxytetrahydrofuran-2-yl]prop-2-en-1-yl]-4'-fluoro-4,5-dihydroxybiphenyl-3-carboxamide (liver homogenate, substrate benzene-1,2-diol, pH 7.6, 37°C); Rattus norvegicus [Ellermann 2011]
- 0.000007 mM for N6-methyl-9-[(5E)-5,6,7-trideoxy-7-(2,3-dihydroxy-5-nitrobenzamido)-beta-D-ribo-hept-5-enofuranosyl]adenine (liver homogenate, substrate benzene-1,2-diol, pH 7.6, 37°C); Rattus norvegicus [Ellermann 2011]
- 0.0000092 mM for propyl-3-chloro-5,6-dihydroxy-7-nitrobenzo[b]thiophene-2-carboxylate (pH not specified in the publication, temperature not specified in the publication); Homo sapiens [Rautio 2010]
- 0.0000102 mM for benzyl-3-chloro-5,6-dihydroxy-7-nitrobenzo[b]thiophene-2-carboxylate (pH not specified in the publication, temperature not specified in the publication); Homo sapiens [Rautio 2010]
- 0.0000106 mM for butyryloxymethyl-3-chloro-5,6-dihydroxy-7-nitrobenzo[b]thiophene-2-carboxylate (pH not specified in the publication, temperature not specified in the publication); Homo sapiens [Rautio 2010]
- 0.0000166 mM for 1-(butyryloxy)ethyl-3-chloro-5,6-dihydroxy-7-nitrobenzo[b]thiophene-2-carboxylate (pH not specified in the publication, temperature not specified in the publication); Homo sapiens [Rautio 2010]
- 0.000017 mM for 1-(isobutyryloxy)ethyl-3-chloro-5,6-dihydroxy-7-nitrobenzo[b]thiophene-2-carboxylate (pH not specified in the publication, temperature not specified in the publication); Homo sapiens [Rautio 2010]
- 0.000017 mM for isobutyryloxymethyl-3-chloro-5,6-dihydroxy-7-nitrobenzo[b]thiophene-2-carboxylate (pH not specified in the publication, temperature not specified in the publication); Homo sapiens [Rautio 2010]
- 0.000019 mM for 1-[3,4-dihydroxy-5-nitrophenyl]-2-phenyl-ethanone; Rattus norvegicus [Bonifacio 2003]
- 0.000034 mM for 9-[(5E)-5,6,7-trideoxy-7-(2,3-dihydroxy-5-nitrobenzamido)-beta-D-ribo-hept-5-enofuranosyl]purine (liver homogenate, substrate benzene-1,2-diol, pH 7.6, 37°C); Rattus norvegicus [Ellermann 2011]
- 0.000037 mM for daphnetin (pH 7.4, 37°C); Homo sapiens [Liang 2017]
- 0.0000456 mM for 3,5-dinitrocatechol (pH 7.4, 37°C); Sus scrofa domesticus [Yalcin 2010]
- 0.000132 mM for pyridin-4-yl (5E)-5,6,7-trideoxy-7-(2,3-dihydroxy-5-nitrobenzamido)-1-thio-beta-D-ribo-hept-5-enofuranoside (liver homogenate, substrate benzene-1,2-diol, pH 7.6, 37°C); Rattus norvegicus [Ellermann 2011]
- 0.0002 mM for myricetin (37°C, pH not specified in the publication); Homo sapiens [Zhu 2014]
- 0.00027 mM for tolcapone; Homo sapiens [Bonifacio 2007]
- 0.0003 mM for entacapone; Homo sapiens [Bonifacio 2007]
- 0.00032 mM for (-)-epigallocatechin-3-gallate (substrate: 2-hydroxyestradiol); Homo sapiens [Chen 2005]
- 0.00037 mM for (-)-epigallocatechin-3-gallate (substrate: 4-hydroxyestradiol); Homo sapiens [Chen 2005]
- 0.0005 mM for Myricitrin (37°C, pH not specified in the publication); Homo sapiens [Zhu 2014]
- 0.0009 mM for dihydromyricetin (37°C, pH not specified in the publication); Homo sapiens [Zhu 2014]
- 0.001 mM for S-adenosyl-L-homocysteine (cosubstrate S-adenosyl-L-methionine); Homo sapiens [Rivett 1982]
- 0.00102 mM for nitecapone; Homo sapiens [Bonifacio 2007]
- 0.0021 mM for salvianolic acid B (37°C, pH not specified in the publication); Rattus norvegicus [Qi 2015]
- 0.002378 mM for 5-[(5E)-5,6,7-trideoxy-7-(2,3-dihydroxy-5-nitrobenzamido)-beta-D-ribo-hept-5-enofuranosyl]-5H-pyrrolo[3,2-c]pyridine (liver homogenate, substrate benzene-1,2-diol, pH 7.6, 37°C); Rattus norvegicus [Ellermann 2011]
- 0.0024 mM for 5-[(5E)-5,6,7-trideoxy-7-(2,3-dihydroxy-5-nitrobenzamido)-beta-D-ribo-hept-5-enofuranosyl]-5H-imidazo[4,5-c]pyridine (liver homogenate, substrate benzene-1,2-diol, pH 7.6, 37°C); Rattus norvegicus [Ellermann 2011]
- 0.004645 mM for 1-[(5E)-5,6,7-trideoxy-7-(2,3-dihydroxy-5-nitrobenzamido)-beta-D-ribo-hept-5-enofuranosyl]-4-(trifluoromethyl)-1H-imidazole (liver homogenate, substrate benzene-1,2-diol, pH 7.6, 37°C); Rattus norvegicus [Ellermann 2011]
- 0.005 mM for tropolone (plus dopamine); Homo sapiens [Rivett 1982]
- 0.0053 mM for RO-4-4602 (plus norepinephrine); Rattus norvegicus [Buu 1977]
- 0.007 mM for RO-4-4602 (plus dopamine); Rattus norvegicus [Buu 1977]
- 0.007 mM for S-adenosyl-L-homocysteine (cosubstrate S-adenosyl-L-methionine); Candida tropicalis [Veser 1987]
- 0.007022 mM for (2E)-4,7-anhydro-1,2,3-trideoxy-1-(2,3-dihydroxy-5-nitrobenzamido)-L-ribo-hept-2-enitol (liver homogenate, substrate benzene-1,2-diol, pH 7.6, 37°C); Rattus norvegicus [Ellermann 2011]
- 0.009 mM for RO-4-4602 (plus epinephrine); Rattus norvegicus [Buu 1977]
- 0.0104 mM for N-ethyl-1-[(5E)-5,6,7-trideoxy-7-[5-(4-fluorophenyl)-2,3-dihydroxybenzamido]-beta-D-ribo-hept-5-enofuranosyl]-1H-imidazole-4-carboxamide (liver homogenate, substrate benzene-1,2-diol, pH 7.6, 37°C); Rattus norvegicus [Ellermann 2011]
- 0.014 mM for 1-[(5E)-5,6,7-trideoxy-7-(2,3-dihydroxy-5-nitrobenzamido)-beta-D-ribo-hept-5-enofuranosyl]benzo[d]imidazole (liver homogenate, substrate benzene-1,2-diol, pH 7.6, 37°C); Rattus norvegicus [Ellermann 2011]
- 0.0156 mM for N-methyl-1-[(5E)-5,6,7-trideoxy-7-[5-(4-fluorophenyl)-2,3-dihydroxybenzamido]-beta-D-ribo-hept-5-enofuranosyl]-1H-1,2,4-triazole-3-carboxamide (liver homogenate, substrate benzene-1,2-diol, pH 7.6, 37°C); Rattus norvegicus [Ellermann 2011]
- 0.0199 mM for N-methyl-1-[(5E)-5,6,7-trideoxy-7-[5-(4-fluorophenyl)-2,3-dihydroxybenzamido]-beta-D-ribo-hept-5-enofuranosyl]-1H-imidazole-4-carboxamide (liver homogenate, substrate benzene-1,2-diol, pH 7.6, 37°C); Rattus norvegicus [Ellermann 2011]
- 0.022-0.04 mM for S-adenosyl-L-homocysteine; Rattus norvegicus [Borchardt 1978]
- 0.025 mM for 8-O-methyldaphnetin (pH 7.4, 37°C); Homo sapiens [Liang 2017]
- 0.026 mM for 4-hydroxyequilenin (pH 7.8, inhibition og methylation of 4-hydroxyestradiol); Homo sapiens [Yao 2003]
- 0.039 mM for S-adenosyl-L-homocysteine; Homo sapiens [Ball 1972]
- 0.07 mM for purpurogallin; Candida tropicalis [Veser 1987]
- 0.0749 mM for 1-[(5E)-5,6,7-trideoxy-7-(2,3-dihydroxy-5-nitrobenzamido)-beta-D-ribo-hept-5-enofuranosyl]pyridin-4(1H)-one (liver homogenate, substrate benzene-1,2-diol, pH 7.6, 37°C); Rattus norvegicus [Ellermann 2011]
- 0.19 mM for Salsolidine; Rattus norvegicus [Sanft 1989]
- 0.224 mM for homocysteine; Streptomyces griseus [Dhar 2000]
- 0.44 mM for 1-Carboxysalsoline; Rattus norvegicus [Sanft 1989]

IC50:
- 0.000005-0.000042 mM for Ro 41-0960 (IC50: 5-42 nM); Homo sapiens [van Duursen 2004]
- 0.000006 mM for 6-methyl-9-[(5E)-5,6,7-trideoxy-7-[5-(4-fluorophenyl)-2,3-dihydroxybenzamido]-beta-D-ribo-hept-5-enofuranosyl]purine (liver homogenate, substrate benzene-1,2-diol, pH 7.6, 37°C); Rattus norvegicus [Ellermann 2011]
- 0.0000067 mM for tolcapone (isoform MB-COMT, pH 7.4, 37°C); Homo sapiens [Robinson 2012]
- 0.000009 mM for N-[(2E)-3-[(2R,3S,4R,5R)-5-(6-amino-9H-purin-9-yl)-3,4-dihydroxytetrahydrofuran-2-yl]prop-2-en-1-yl]-2,3-dihydroxy-5-nitrobenzamide (liver homogenate, substrate benzene-1,2-diol, pH 7.6, 37°C); Rattus norvegicus [Ellermann 2012, Ellermann 2011]
- 0.000009 mM for N-[(E)-4-[(2R,3S,4R,5R)-5-(6-Amino-purin-9-yl)-3,4-dihydroxy-tetrahydro-furan-2-yl]-but-2-enyl]-2,3-dihydroxy-5-nitro-benzamide (IC50: 9 nM); Homo sapiens [Lerner 2003]
- 0.000011 mM for 9-[(5E)-3,5,6,7-tetradeoxy-3-fluoro-7-[5-(4-fluorophenyl)-2,3-dihydroxybenzamido]-beta-D-xylo-hept-5-enofuranosyl]-N6-methyladenine (liver homogenate, substrate benzene-1,2-diol, pH 7.6, 37°C); Rattus norvegicus [Ellermann 2012]
- 0.000011 mM for N-[(2E)-3-[(2R,3S,4R,5R)-3,4-dihydroxy-5-[6-(methylamino)-9H-purin-9-yl]tetrahydrofuran-2-yl]prop-2-en-1-yl]-4'-fluoro-4,5-dihydroxybiphenyl-3-carboxamide (liver homogenate, substrate benzene-1,2-diol, pH 7.6, 37°C); Rattus norvegicus [Ellermann 2012]
- 0.000013 mM for 5-hydroxy-1-[3-(isoquinolin-4-yl)phenyl]-2-(2,2,2-trifluoro-1-hydroxyethyl)pyridin-4(1H)-one (isoform MB-COMT, pH 7.4, 37°C); Rattus norvegicus [Robinson 2012]
- 0.000025 mM for 9-[(5E)-3,5,6,7-tetradeoxy-7-[5-(4-fluorophenyl)-2,3-dihydroxybenzamido]-3-methyl-beta-D-xylo-hept-5-enofuranosyl]-N6-propyladenine (liver homogenate, substrate benzene-1,2-diol, pH 7.6, 37°C); Rattus norvegicus [Ellermann 2012]
- 0.000026 mM for N-[(2E)-3-[(2R,3S,4R,5R)-3,4-dihydroxy-5-[6-(propylamino)-9H-purin-9-yl]tetrahydrofuran-2-yl]prop-2-en-1-yl]-4'-fluoro-4,5-dihydroxybiphenyl-3-carboxamide (liver homogenate, substrate benzene-1,2-diol, pH 7.6, 37°C); Rattus norvegicus [Ellermann 2012]
- 0.0000265 mM for 1-[1-(2-chlorobenzyl)-1H-benzimidazol-4-yl]-3-hydroxypyridin-4(1H)-one (isoform MB-COMT, pH 7.4, 37°C); Rattus norvegicus [Robinson 2012]
- 0.0000274 mM for 1-[3-(5-chloro-1H-pyrrolo[2,3-b]pyridin-4-yl)phenyl]-5-hydroxy-2-(1-hydroxyethyl)pyridin-4(1H)-one (isoform MB-COMT, pH 7.4, 37°C); Rattus norvegicus [Robinson 2012]
- 0.000031 mM for N-[(2E)-3-[(2R,3S,4R,5R)-5-(6-amino-9H-purin-9-yl)-3,4-dihydroxytetrahydrofuran-2-yl]prop-2-en-1-yl]-4'-fluoro-4,5-dihydroxybiphenyl-3-carboxamide (liver homogenate, substrate benzene-1,2-diol, pH 7.6, 37°C); Rattus norvegicus [Ellermann 2011]
- 0.000032 mM for N6-methyl-9-[(5E)-5,6,7-trideoxy-7-(2,3-dihydroxy-5-nitrobenzamido)-beta-D-ribo-hept-5-enofuranosyl]adenine (liver homogenate, substrate benzene-1,2-diol, pH 7.6, 37°C); Rattus norvegicus [Ellermann 2011]
- 0.000035 mM for 4'-(3,4-dichlorophenyl)-3-hydroxy-4H-[1,2'-bipyridin]-4-one (membrane-bound isoform, pH not specified in the publication, temperature not specified in the publication); Homo sapiens [Zhao 2016]
- 0.000035 mM for N-[(2E)-3-[(2R,3S,4R,5R)-5-(6-amino-9H-purin-9-yl)-3,4-dihydroxytetrahydrofuran-2-yl]prop-2-en-1-yl]-4'-fluoro-4,5-dihydroxybiphenyl-3-carboxamide (liver homogenate, substrate benzene-1,2-diol, pH 7.6, 37°C); Rattus norvegicus [Ellermann 2012]
- 0.000039 mM for 1-[3-(5-chloro-1H-pyrrolo[2,3-b]pyridin-4-yl)phenyl]-5-hydroxy-2-(1-hydroxyethyl)pyridin-4(1H)-one (isoform MB-COMT, pH 7.4, 37°C); Homo sapiens [Robinson 2012]
- 0.00004 mM for 3-hydroxy-4'-phenyl-4H-[1,2'-bipyridin]-4-one (membrane-bound isoform, pH not specified in the publication, temperature not specified in the publication); Homo sapiens [Zhao 2016]
- 0.00004 mM for N-[(2E)-3-[(2S,4R,5R)-5-(6-amino-9H-purin-9-yl)-4-hydroxytetrahydrofuran-2-yl]prop-2-en-1-yl]-2,3-dihydroxy-5-nitrobenzamide (liver homogenate, substrate benzene-1,2-diol, pH 7.6, 37°C); Rattus norvegicus [Ellermann 2012]
- 0.00004-0.00007 mM for (-)-epigallocatechin-3-O-gallate (IC50: 0.04-0.07 microM for the O-methylation of 2-hydroxyestradiol); Homo sapiens [Nagai 2004]
- 0.000043 mM for N-[(2E)-3-[(2R,3S,4R,5R)-5-[6-(ethylamino)-9H-purin-9-yl]-3,4-dihydroxytetrahydrofuran-2-yl]prop-2-en-1-yl]-4'-fluoro-4,5-dihydroxybiphenyl-3-carboxamide (liver homogenate, substrate benzene-1,2-diol, pH 7.6, 37°C); Rattus norvegicus [Ellermann 2012]
- 0.00004418 mM for 3,5-dinitrocatechol (pH 7.4, 37°C); Sus scrofa domesticus [Yalcin 2010]
- 0.0000449 mM for 1-[1-(2-chlorobenzyl)-1H-benzimidazol-4-yl]-3-hydroxypyridin-4(1H)-one (isoform MB-COMT, pH 7.4, 37°C); Homo sapiens [Robinson 2012]
- 0.000047 mM for 1-([1,1'-biphenyl]-3-yl)-3-hydroxypyridin-4(1H)-one (membrane-bound isoform, pH not specified in the publication, temperature not specified in the publication); Homo sapiens [Harrison 2015]
- 0.0000495 mM for 4'-(1-benzyl-1H-pyrazol-4-yl)-3-hydroxy-4H-[1,2'-bipyridin]-4-one (membrane-bound isoform, pH not specified in the publication, temperature not specified in the publication); Homo sapiens [Zhao 2016]
- 0.000053 mM for 1-([1,1'-biphenyl]-3-yl)-5-hydroxy-2-methylpyridin-4(1H)-one (membrane-bound isoform, pH not specified in the publication, temperature not specified in the publication); Homo sapiens [Harrison 2015]
- 0.000055 mM for 4'-fluoro-3-hydroxy-5'-phenyl-4H-[1,3'-bipyridin]-4-one (membrane-bound isoform, pH not specified in the publication, temperature not specified in the publication); Homo sapiens [Zhao 2016]
- 0.00006 mM for N-[2-[(2R,3S,4R,5R)-5-(6-amino-9H-purin-9-yl)-3,4-dihydroxytetrahydrofuran-2-yl]ethyl]-2,3-dihydroxy-5-nitrobenzene-1-carboxamide (IC50: 60 nM); Homo sapiens [Lerner 2003]
- 0.000063 mM for 5-hydroxy-1-[3-(isoquinolin-4-yl)phenyl]-2-(2,2,2-trifluoro-1-hydroxyethyl)pyridin-4(1H)-one (isoform MB-COMT, pH 7.4, 37°C); Homo sapiens [Robinson 2012]
- 0.00007 mM for (-)-epigallocatechin-3-gallate (IC50: 70 nM with 2-hydroxyestradiol as substrate); Homo sapiens [Chen 2005]
- 0.00007 mM for (-)-epigallocatechin-3-O-gallate (O-methylation of 2-hydroxyestradiol); Homo sapiens [Rutherford 2008a]
- 0.00008 mM for (-)-epigallocatechin-3-gallate (IC50: 80 nM with 4-hydroxyestradiol as substrate, mixed inhibitor); Homo sapiens [Chen 2005]
- 0.000082 mM for N-[(2E)-3-[(2R,3S,4R,5R)-5-[6-(cyclopropylamino)-9H-purin-9-yl]-3,4-dihydroxytetrahydrofuran-2-yl]prop-2-en-1-yl]-4'-fluoro-4,5-dihydroxybiphenyl-3-carboxamide (liver homogenate, substrate benzene-1,2-diol, pH 7.6, 37°C); Rattus norvegicus [Ellermann 2012]
- 0.000084 mM for 13-hydroxy-36-(trifluoromethyl)-14H-[11,22:24,32-terpyridin]-14-one (membrane-bound isoform, pH not specified in the publication, temperature not specified in the publication); Homo sapiens [Zhao 2016]
- 0.000088 mM for 1-([1,1'-biphenyl]-3-yl)-5-hydroxy-2-[hydroxy(phenyl)methyl]pyridin-4(1H)-one (membrane-bound isoform, pH not specified in the publication, temperature not specified in the publication); Homo sapiens [Harrison 2015]
- 0.000099 mM for 1-([1,1'-biphenyl]-3-yl)-5-hydroxy-2-(1-hydroxyethyl)pyridin-4(1H)-one (membrane-bound isoform, pH not specified in the publication, temperature not specified in the publication); Homo sapiens [Harrison 2015]
- 0.0001 mM for 4'-O-methyl-epigallocatechin-3-gallate (IC50: 0.0001 mM with 2-hydroxyestradiol or 4-hydroxyestradiol as substrate); Homo sapiens [Chen 2005]
- 0.00014 mM for 1-([1,1'-biphenyl]-3-yl)-5-hydroxy-2-(hydroxymethyl)pyridin-4(1H)-one (membrane-bound isoform, pH not specified in the publication, temperature not specified in the publication); Homo sapiens [Harrison 2015]
- 0.00014 mM for 1-([1,1'-biphenyl]-4-yl)-5-hydroxy-2-(hydroxymethyl)pyridin-4(1H)-one (membrane-bound isoform, pH not specified in the publication, temperature not specified in the publication); Homo sapiens [Harrison 2015]
- 0.00015 mM for 4'-4''-di-O-methyl-epigallocatechin-3-gallate (IC50: 0.00015 mM with 2-hydroxyestradiol or 4-hydroxyestradiol as substrate, competitive with respect S-adenyosylmethionine, noncompetitive with respect to catechol); Homo sapiens [Chen 2005]
- 0.000155 mM for 9-[(5E)-5,6,7-trideoxy-7-(2,3-dihydroxy-5-nitrobenzamido)-beta-D-ribo-hept-5-enofuranosyl]purine (liver homogenate, substrate benzene-1,2-diol, pH 7.6, 37°C); Rattus norvegicus [Ellermann 2011]
- 0.00016 mM for 1-(4-butylphenyl)-5-hydroxy-2-(hydroxymethyl)pyridin-4(1H)-one (membrane-bound isoform, pH not specified in the publication, temperature not specified in the publication); Homo sapiens [Harrison 2015]
- 0.000175 mM for 5-hydroxy-1-[3-(isoquinolin-4-yl)phenyl]-2-(2,2,2-trifluoro-1-hydroxyethyl)pyridin-4(1H)-one (isoform S-COMT, pH 7.4, 37°C); Homo sapiens [Robinson 2012]
- 0.00018 mM for 1-([1,1'-biphenyl]-3-yl)-5-hydroxy-2-(1-hydroxy-2-methylpropyl)pyridin-4(1H)-one (membrane-bound isoform, pH not specified in the publication, temperature not specified in the publication); Homo sapiens [Harrison 2015]
- 0.0002 mM for N-[3-[(2R,3S,4R,5R)-5-(6-amino-9H-purin-9-yl)-3,4-dihydroxytetrahydrofuran-2-yl]propyl]2,3-dihydroxy-5-nitrobenzene-1-carboxamide (IC50: 200 nM); Homo sapiens [Lerner 2003]
- 0.000226 mM for 1-[3-(5-chloro-1H-pyrrolo[2,3-b]pyridin-4-yl)phenyl]-5-hydroxy-2-(1-hydroxyethyl)pyridin-4(1H)-one (isoform S-COMT, pH 7.4, 37°C); Homo sapiens [Robinson 2012]
- 0.000236 mM for N-[(2E)-3-[(2R,3S,4R,5R)-5-(6-ethyl-9H-purin-9-yl)-3,4-dihydroxytetrahydrofuran-2-yl]prop-2-en-1-yl]-4'-fluoro-4,5-dihydroxybiphenyl-3-carboxamide (liver homogenate, substrate benzene-1,2-diol, pH 7.6, 37°C); Rattus norvegicus [Ellermann 2012]
- 0.000237 mM for 1-[3-(5-chloro-1H-pyrrolo[2,3-b]pyridin-4-yl)phenyl]-5-hydroxy-2-(1-hydroxyethyl)pyridin-4(1H)-one (isoform S-COMT, pH 7.4, 37°C); Rattus norvegicus [Robinson 2012]
- 0.0003 mM for (-)-epicatechin-3-gallate (IC50: 0.0002 mM with 2-hydroxyestradiol as substrate, IC50: 0.0003 mM with 4-hydroxyestradiol as substrate); Homo sapiens [Chen 2005]
- 0.00037-0.00046 mM for (-)-epigallocatechin-3-O-gallate (IC50: 0.37-0.46 microM for O-methylation of 4-hydroxyestradiol); Homo sapiens [Nagai 2004]
- 0.0004 mM for 9-hydroxypyrido[2,1-c][1,4]benzothiazin-8(6H)-one (membrane-bound isoform, pH not specified in the publication, temperature not specified in the publication); Homo sapiens [Harrison 2015]
- 0.00048 mM for quercetin (IC50: 0.00048 mM); Homo sapiens [van Duursen 2004]
- 0.0005-0.0012 mM for quercetin (IC50: 0.0009-0.0015 mM for the O-methylation of 2-hydroxyestradiol, IC50: 0.0005-0.0012 mM for O-methylation of 4-hydroxyestradiol); Homo sapiens [Nagai 2004]
- 0.00054 mM for (-)-epigallocatechin-3-O-gallate (O-methylation of 4-hydroxyestradiol); Homo sapiens [Rutherford 2008a]
- 0.000565 mM for 5-hydroxy-1-[3-(isoquinolin-4-yl)phenyl]-2-(2,2,2-trifluoro-1-hydroxyethyl)pyridin-4(1H)-one (isoform S-COMT, pH 7.4, 37°C); Rattus norvegicus [Robinson 2012]
- 0.00057 mM for 1-([1,1'-biphenyl]-3-yl)-5-hydroxy-2-(1-hydroxybutyl)pyridin-4(1H)-one (membrane-bound isoform, pH not specified in the publication, temperature not specified in the publication); Homo sapiens [Harrison 2015]
- 0.000596 mM for pyridin-4-yl (5E)-5,6,7-trideoxy-7-(2,3-dihydroxy-5-nitrobenzamido)-1-thio-beta-D-ribo-hept-5-enofuranoside (liver homogenate, substrate benzene-1,2-diol, pH 7.6, 37°C); Rattus norvegicus [Ellermann 2011]
- 0.0006 mM for (-)-epigallocatechin-3-gallate-7-O-glucuronide (IC50: 600 nM with 2-hydroxyestradiol as substrate); Homo sapiens [Chen 2005]
- 0.0008 mM for (-)-epigallocatechin-3-gallate-7-O-glucuronide (IC50: 800 nM with 4-hydroxyestradiol as substrate); Homo sapiens [Chen 2005]
- 0.000857 mM for 1-[1-(2-chlorobenzyl)-1H-benzimidazol-4-yl]-3-hydroxypyridin-4(1H)-one (isoform S-COMT, pH 7.4, 37°C); Homo sapiens [Robinson 2012]
- 0.00086 mM for 5-hydroxy-2-(thiophen-2-yl)pyrimidin-4(1H)-one (membrane-bound isoform, pH not specified in the publication, temperature not specified in the publication); Homo sapiens [Harrison 2015]
- 0.00087 mM for 1-([1,1'-biphenyl]-3-yl)-5-hydroxy-2-phenylpyridin-4(1H)-one (membrane-bound isoform, pH not specified in the publication, temperature not specified in the publication); Homo sapiens [Harrison 2015]
- 0.000881 mM for 1-[1-(2-chlorobenzyl)-1H-benzimidazol-4-yl]-3-hydroxypyridin-4(1H)-one (isoform S-COMT, pH 7.4, 37°C); Rattus norvegicus [Robinson 2012]
- 0.0009 mM for quercetin (O-methylation of 4-hydroxyestradiol); Homo sapiens [Rutherford 2008a]
- 0.000946 mM for 4'-fluoro-3-hydroxy-5'-phenyl-4H-[1,3'-bipyridin]-4-one (soluble isoform, pH not specified in the publication, temperature not specified in the publication); Homo sapiens [Zhao 2016]
- 0.001 mM for 1-([1,1'-biphenyl]-3-yl)-5-hydroxy-2-(1-hydroxybutyl)pyridin-4(1H)-one (soluble isoform, pH not specified in the publication, temperature not specified in the publication); Homo sapiens [Harrison 2015]
- 0.0011 mM for 1-([1,1'-biphenyl]-3-yl)-3-hydroxypyridin-4(1H)-one (soluble isoform, pH not specified in the publication, temperature not specified in the publication); Homo sapiens [Harrison 2015]
- 0.0012 mM for (-)-epigallocatechin-3-O-gallate (O-methylation of 2-hydroxyestradiol); Rattus norvegicus [Rutherford 2008a]
- 0.0012 mM for (-)-epigallocatechin-3-O-gallate (O-methylation of 4-hydroxyestradiol); Rattus norvegicus [Rutherford 2008a]
- 0.0012 mM for quercetin (O-methylation of 2-hydroxyestradiol); Homo sapiens [Rutherford 2008a]
- 0.0013 mM for 1-([1,1'-biphenyl]-3-yl)-5-hydroxy-2-[hydroxy(phenyl)methyl]pyridin-4(1H)-one (soluble isoform, pH not specified in the publication, temperature not specified in the publication); Homo sapiens [Harrison 2015]
- 0.001368 mM for 4'-fluoro-4,5-dihydroxy-biphenyl-3-carboxylic acid [(E)-3-[(2S,4R,5R)-4-hydroxy-5-(6-methyl-purin-9-yl)-tetrahydro-furan-2-yl]-allyl]-amide (liver homogenate, substrate benzene-1,2-diol, pH 7.6, 37°C); Rattus norvegicus [Ellermann 2012]
- 0.0014 mM for 1-([1,1'-biphenyl]-3-yl)-5-hydroxy-2-(1-hydroxyethyl)pyridin-4(1H)-one (soluble isoform, pH not specified in the publication, temperature not specified in the publication); Homo sapiens [Harrison 2015]
- 0.0015 mM for (-)-epigallocatechin-3-O-gallate (O-methylation of 2-hydroxyestradiol); Sus scrofa [Rutherford 2008a]
- 0.00164 mM for catechin (IC50: 0.00164 mM); Homo sapiens [van Duursen 2004]
- 0.0017 mM for (-)-epigallocatechin-3-O-gallate (O-methylation of 4-hydroxyestradiol); Sus scrofa [Rutherford 2008a]
- 0.001858 mM for 4'-fluoro-4,5-dihydroxy-biphenyl-3-carboxylic acid [(E)-3-[(2S,4R,5R)-4-hydroxy-5-(6-methylamino-purin-9-yl)-tetrahydro-furan-2-yl]-allyl]-amide (liver homogenate, substrate benzene-1,2-diol, pH 7.6, 37°C); Rattus norvegicus [Ellermann 2012]
- 0.0019 mM for 1-([1,1'-biphenyl]-3-yl)-5-hydroxy-2-(1-hydroxy-2-methylpropyl)pyridin-4(1H)-one (soluble isoform, pH not specified in the publication, temperature not specified in the publication); Homo sapiens [Harrison 2015]
- 0.00196 mM for epicatechin (IC50: 0.00196 mM); Homo sapiens [van Duursen 2004]
- 0.002 mM for N-(2-[2-[(2R,3S,4R,5R)-5-(6-amino-purin-9-yl)-3,4-dihydroxy-tetrahydro-furan-2-yl]-ethoxy]-ethyl)-2,3-dihydroxy-5-nitro-benzamide (IC50: 0.002 mM); Homo sapiens [Lerner 2003]
- 0.0021 mM for 1-([1,1'-biphenyl]-3-yl)-5-hydroxy-2-methylpyridin-4(1H)-one (soluble isoform, pH not specified in the publication, temperature not specified in the publication); Homo sapiens [Harrison 2015]
- 0.0021 mM for fisetin (O-methylation of 4-hydroxyestradiol); Homo sapiens, Rattus norvegicus [Rutherford 2008a]
- 0.0021 mM for quercetin (O-methylation of 4-hydroxyestradiol); Sus scrofa [Rutherford 2008a]
- 0.0022 mM for quercetin (O-methylation of 4-hydroxyestradiol); Rattus norvegicus [Rutherford 2008a]
- 0.0023 mM for (-)-epigallocatechin-3-gallate-3'-O-glucuronide (IC50: 0.0018 mM with 2-hydroxyestradiol as substrate, IC50: 0.0023 mM with 4-hydroxyestradiol as substrate); Homo sapiens [Chen 2005]
- 0.0025 mM for (-)-epigallocatechin-3-gallate-3''-O-glucuronide (IC50: 0.002 mM with 2-hydroxyestradiol as substrate, IC50: 0.0025 mM with 4-hydroxyestradiol as substrate); Homo sapiens [Chen 2005]
- 0.0025 mM for 1-([1,1'-biphenyl]-3-yl)-5-hydroxy-2-phenylpyridin-4(1H)-one (soluble isoform, pH not specified in the publication, temperature not specified in the publication); Homo sapiens [Harrison 2015]
- 0.0026-0.0042 mM for fisetin (IC50: 0.0026-0.0042 mM for O-methylation of 4-hydroxyestradiol); Homo sapiens [Nagai 2004]
- 0.00302 mM for 3-hydroxy-4'-phenyl-4H-[1,2'-bipyridin]-4-one (soluble isoform, pH not specified in the publication, temperature not specified in the publication); Homo sapiens [Zhao 2016]
- 0.0032 mM for fisetin (O-methylation of 4-hydroxyestradiol); Sus scrofa [Rutherford 2008a]
- 0.0033-0.0045 mM for fisetin (IC50: 0.0033-0.0045 mM for the O-methylation of 2-hydroxyestradiol); Homo sapiens [Nagai 2004]
- 0.0035 mM for fisetin (O-methylation of 2-hydroxyestradiol); Homo sapiens, Rattus norvegicus [Rutherford 2008a]
- 0.0039 mM for quercetin (O-methylation of 2-hydroxyestradiol); Sus scrofa [Rutherford 2008a]
- 0.004 mM for (-)-epigallocatechin-3-gallate-4''-O-glucuronide (IC50: 0.0025 mM with 2-hydroxyestradiol as substrate, IC50: 0.004 mM with 4-hydroxyestradiol as substrate); Homo sapiens [Chen 2005]
- 0.0043 mM for fisetin (O-methylation of 2-hydroxyestradiol); Sus scrofa [Rutherford 2008a]
- 0.0045 mM for quercetin (O-methylation of 2-hydroxyestradiol); Rattus norvegicus [Rutherford 2008a]
- 0.00457 mM for Harmaline (pH 7.4, 37°C); Sus scrofa domesticus [Yalcin 2010]
- 0.005 mM for N-[4-[(2R,3S,4R,5R)-5-(6-amino-9H-purin-9-yl)-3,4-dihydroxytetrahydrofuran-2-yl]butyl]-2,3-dihydroxy-5-nitrobenzene-1-carboxamide (IC50: 0.005 mM); Homo sapiens [Lerner 2003]
- 0.005-0.007 mM for catechin (IC50: 14-17 nM for the O-methylation of 2-hydroxyestradiol, IC50: 0.005-0.007 mM for O-methylation of 4-hydroxyestradiol); Homo sapiens [Nagai 2004]
- 0.00549 mM for flavone (IC50: 0.00549 mM); Homo sapiens [van Duursen 2004]
- 0.006 mM for epigallocatechin (O-methylation of 4-hydroxyestradiol); Homo sapiens [Rutherford 2008a]
- 0.0066 mM for catechin (O-methylation of 4-hydroxyestradiol); Homo sapiens [Rutherford 2008a]
- 0.008 mM for catechin (O-methylation of 4-hydroxyestradiol); Sus scrofa [Rutherford 2008a]
- 0.0085 mM for quercetin (IC50: 0.0085 mM with 2-hydroxyestradiol or 4-hydroxyestradiol as substrate); Homo sapiens [Chen 2005]
- 0.01-0.018 mM for epicatechin (IC50: 44-65 nM for the O-methylation of 2-hydroxyestradiol, IC50: 0.01-0.018 mM for O-methylation of 4-hydroxyestradiol); Homo sapiens [Nagai 2004]
- 0.0107 mM for 5-[(5E)-5,6,7-trideoxy-7-(2,3-dihydroxy-5-nitrobenzamido)-beta-D-ribo-hept-5-enofuranosyl]-5H-pyrrolo[3,2-c]pyridine (liver homogenate, substrate benzene-1,2-diol, pH 7.6, 37°C); Rattus norvegicus [Ellermann 2011]
- 0.0108 mM for 5-[(5E)-5,6,7-trideoxy-7-(2,3-dihydroxy-5-nitrobenzamido)-beta-D-ribo-hept-5-enofuranosyl]-5H-imidazo[4,5-c]pyridine (liver homogenate, substrate benzene-1,2-diol, pH 7.6, 37°C); Rattus norvegicus [Ellermann 2011]
- 0.012 mM for catechin (O-methylation of 4-hydroxyestradiol); Rattus norvegicus [Rutherford 2008a]
- 0.01319 mM for harmalol (pH 7.4, 37°C); Sus scrofa domesticus [Yalcin 2010]
- 0.015 mM for epicatechin (O-methylation of 4-hydroxyestradiol); Homo sapiens [Rutherford 2008a]
- 0.015 mM for epigallocatechin (O-methylation of 2-hydroxyestradiol); Homo sapiens [Rutherford 2008a]
- 0.0153 mM for catechin (O-methylation of 2-hydroxyestradiol); Homo sapiens [Rutherford 2008a]
- 0.016 mM for catechin (O-methylation of 2-hydroxyestradiol); Sus scrofa [Rutherford 2008a]
- 0.019 mM for catechin (O-methylation of 2-hydroxyestradiol); Rattus norvegicus [Rutherford 2008a]
- 0.019 mM for epicatechin (O-methylation of 4-hydroxyestradiol); Rattus norvegicus [Rutherford 2008a]
- 0.02 mM for epigallocatechin (O-methylation of 4-hydroxyestradiol); Rattus norvegicus [Rutherford 2008a]
- 0.0209 mM for 1-[(5E)-5,6,7-trideoxy-7-(2,3-dihydroxy-5-nitrobenzamido)-beta-D-ribo-hept-5-enofuranosyl]-4-(trifluoromethyl)-1H-imidazole (liver homogenate, substrate benzene-1,2-diol, pH 7.6, 37°C); Rattus norvegicus [Ellermann 2011]
- 0.022 mM for epigallocatechin (O-methylation of 4-hydroxyestradiol); Sus scrofa [Rutherford 2008a]
- 0.028 mM for N-[(2E)-3-[(2R,3S,5R)-5-(6-amino-9H-purin-9-yl)-3-hydroxytetrahydrofuran-2-yl]prop-2-en-1-yl]-2,3-dihydroxy-5-nitrobenzamide (liver homogenate, substrate benzene-1,2-diol, pH 7.6, 37°C); Rattus norvegicus [Ellermann 2012]
- 0.029 mM for (2R,3S)-1,2,3,4-tetrahydronaphthalene-2,3-diyl bis(3,5-dihydroxybenzoate) (70-79% inhibition at 0.025-0.05 mM); Homo sapiens [Huo 2010]
- 0.0316 mM for (2E)-4,7-anhydro-1,2,3-trideoxy-1-(2,3-dihydroxy-5-nitrobenzamido)-L-ribo-hept-2-enitol (liver homogenate, substrate benzene-1,2-diol, pH 7.6, 37°C); Rattus norvegicus [Ellermann 2011]
- 0.039 mM for epigallocatechin (O-methylation of 2-hydroxyestradiol); Rattus norvegicus [Rutherford 2008a]
- 0.04 mM for 4'-O-methyl-(-)-epigallocatechin (IC50: 0.032 mM with 2-hydroxyestradiol as substrate, IC50: 0.04 mM with 4-hydroxyestradiol as substrate); Homo sapiens [Chen 2005]
- 0.04 mM for epicatechin (O-methylation of 2-hydroxyestradiol); Rattus norvegicus [Rutherford 2008a]
- 0.044 mM for (-)-epigallocatechin (IC50: 0.044 mM with 2-hydroxyestradiol as substrate,); Homo sapiens [Chen 2005]
- 0.0468 mM for N-ethyl-1-[(5E)-5,6,7-trideoxy-7-[5-(4-fluorophenyl)-2,3-dihydroxybenzamido]-beta-D-ribo-hept-5-enofuranosyl]-1H-imidazole-4-carboxamide (liver homogenate, substrate benzene-1,2-diol, pH 7.6, 37°C); Rattus norvegicus [Ellermann 2011]
- 0.048 mM for epigallocatechin (O-methylation of 2-hydroxyestradiol); Sus scrofa [Rutherford 2008a]
- 0.05 mM for (-)-epigallocatechin (IC50: 0.05 mM with 4-hydroxyestradiol as substrate); Homo sapiens [Chen 2005]
- 0.0532 mM for epicatechin (O-methylation of 2-hydroxyestradiol); Homo sapiens [Rutherford 2008a]
- 0.062 mM for epicatechin (O-methylation of 2-hydroxyestradiol); Sus scrofa [Rutherford 2008a]
- 0.0628 mM for 1-[(5E)-5,6,7-trideoxy-7-(2,3-dihydroxy-5-nitrobenzamido)-beta-D-ribo-hept-5-enofuranosyl]benzo[d]imidazole (liver homogenate, substrate benzene-1,2-diol, pH 7.6, 37°C); Rattus norvegicus [Ellermann 2011]
- 0.068 mM for epicatechin (O-methylation of 4-hydroxyestradiol); Sus scrofa [Rutherford 2008a]

References:
[Borchardt 1978] Borchardt, R.T.; Cheng, C.F. Purification and characterization of rat heart and brain catechol methyltransferase (1978), Biochim. Biophys. Acta, 522, 49-62.
[Buu 1977] Buu, N.T.; Kuchel, O.; Parent, M.T. Competitive inhibition of catechol O-methyltransferase by RO-4-4602 (1977), Can. J. Biochem., 55, 771-773.
[Sanft 1989] Sanft, K.; Thomas, H. Competitive inhibition of catechol-O-methyltransferase by tetrahydro-isochinoline alkaloids salsolidin and 1-carboxysalsolin (1989), Z. Naturforsch. C, 44, 173-176.
[Ball 1972] Ball, P.; Knuppen, R.; Haupt, M.; Breuer, H. Kinetic properties of a soluble catechol O-methyltransferase of human liver (1972), Eur. J. Biochem., 26, 560-569.
[Rivett 1982] Rivett, A.J.; Roth, J.A. Kinetic studies on the O-methylation of dopamine by human brain membrane-bound catechol O-methyltransferase (1982), Biochemistry, 21, 1740-1742.
[Veser 1987] Veser, J. Kinetics and inhibition studies of catechol O-methyltransferase from the yeast Candida tropicalis (1987), J. Bacteriol., 169, 3696-3700.
[Percy 1999] Percy, E.; Kaye, D.M.; Lambert, G.W.; Gruskin, S.; Esler, M.D.; Du, X.J. Catechol-O-methyltransferase activity in CHO cells expressing norepinephrine transporter (1999), Br. J. Pharmacol., 128, 774-780.
[Dhar 2000] Dhar, K.; Rosazza, J.P.N. Purification and characterization of Streptomyces griseus catechol O-methyltransferase (2000), Appl. Environ. Microbiol., 66, 4877-4882.
[Chen 2005] Chen, D.; Wang, C.Y.; Lambert, J.D.; Ai, N.; Welsh, W.J.; Yang, C.S. Inhibition of human liver catechol-O-methyltransferase by tea catechins and their metabolites: structure-activity relationship and molecular-modeling studies (2005), Biochem. Pharmacol., 69, 1523-1531.
[Yao 2003] Yao, J.; Li, Y.; Chang, M.; Wu, H.; Yang, X.; Goodman, J.E.; Liu, X.; Liu, H.; Mesecar, A.D.; Van Breemen, R.B.; Yager, J.D.; Bolton, J.L. Catechol estrogen 4-hydroxyequilenin is a substrate and an inhibitor of catechol-O-methyltransferase (2003), Chem. Res. Toxicol., 16, 668-675.
[Nagai 2004] Nagai, M.; Conney, A.H.; Zhu, B.T. Strong inhibitory effects of common tea catechins and bioflavonoids on the O-methylation of catechol estrogens catalyzed by human liver cytosolic catechol-O-methyltransferase (2004), Drug Metab. Dispos., 32, 497-504.
[Bonifacio 2003] Bonifacio, M.J.; Vieira-Coelho, M.A.; Soares-da-Silva, P. Kinetic inhibitory profile of BIA 3-202, a novel fast tight-binding, reversible and competitive catechol-O-methyltransferase inhibitor (2003), Eur. J. Pharmacol., 460, 163-170.
[Lerner 2003] Lerner, C.; Masjost, B.; Ruf, A.; Gramlich, V.; Jakob-Roetne, R.; Zurcher, G.; Borroni, E.; Diederich, F. Bisubstrate inhibitors for the enzyme catechol-O-methyltransferase (COMT): influence of inhibitor preorganisation and linker length between the two substrate moieties on binding affinity (2003), Org. Biomol. Chem., 1, 42-49.
[van Duursen 2004] van Duursen, M.B.; Sanderson, J.T.; de Jong, P.C.; Kraaij, M.; van den Berg, M. Phytochemicals inhibit catechol-O-methyltransferase activity in cytosolic fractions from healthy human mammary tissues: implications for catechol estrogen-induced DNA damage (2004), Toxicol. Sci., 81, 316-324.
[Bonifacio 2007] Bonifacio, M.J.; Palma, P.N.; Almeida, L.; Soares-da-Silva, P. Catechol-O-methyltransferase and its inhibitors in Parkinsons disease (2007), CNS Drug Rev., 13, 352-379.
[Rutherford 2008a] Rutherford, K.; Le Trong, I.; Stenkamp, R.E.; Parson, W.W. Crystal structures of human 108V and 108M catechol O-methyltransferase (2008), J. Mol. Biol., 380, 120-130.
[Huo 2010] Huo, C.; Yang, H.; Cui, Q.C.; Dou, Q.P.; Chan, T.H. Proteasome inhibition in human breast cancer cells with high catechol-O-methyltransferase activity by green tea polyphenol EGCG analogs (2010), Bioorg. Med. Chem., 18, 1252-1258.
[Yasuda 2009] Yasuda, S.; Yasuda, T.; Hui, Y.; Liu, M.Y.; Suiko, M.; Sakakibara, Y.; Liu, M.C. Concerted action of the cytosolic sulfotransferase, SULT1A3, and catechol-O-methyltransferase in the metabolism of dopamine in SK-N-MC human neuroblastoma cells (2009), Neurosci. Res., 64, 273-279.
[Ellermann 2012] Ellermann, M.; Lerner, C.; Burgy, G.; Ehler, A.; Bissantz, C.; Jakob-Roetne, R.; Paulini, R.; Allemann, O.; Tissot, H.; Gruenstein, D.; Stihle, M.; Diederich, F.; Rudolph, M.G. Catechol-O-methyltransferase in complex with substituted 3-deoxyribose bisubstrate inhibitors (2012), Acta Crystallogr. Sect. D, 68, 253-260.
[Rautio 2010] Rautio, J.; Leppaenen, J.; Lehtonen, M.; Laine, K.; Koskinen, M.; Pystynen, J.; Savolainen, J.; Sairanen, M. Design, synthesis and in vitro/in vivo evaluation of orally bioavailable prodrugs of a catechol-O-methyltransferase inhibitor (2010), Bioorg. Med. Chem. Lett., 20, 2614-2616.
[Ellermann 2011] Ellermann, M.; Paulini, R.; Jakob-Roetne, R.; Lerner, C.; Borroni, E.; Roth, D.; Ehler, A.; Schweizer, W.B.; Schlatter, D.; Rudolph, M.G.; Diederich, F. Molecular recognition at the active site of catechol-O-methyltransferase (COMT): adenine replacements in bisubstrate inhibitors (2011), Chemistry, 17, 6369-6381.
[Yalcin 2010] Yalcin, D.; Bayraktar, O. Inhibition of catechol-O-methyltransferase (COMT) by some plant-derived alkaloids and phenolics (2010), J. Mol. Catal. B, 64, 162-166.
[Robinson 2012] Robinson, R.G.; Smith, S.M.; Wolkenberg, S.E.; Kandebo, M.; Yao, L.; Gibson, C.R.; Harrison, S.T.; Polsky-Fisher, S.; Barrow, J.C.; Manley, P.J.; Mulhearn, J.J.; Nanda, K.K.; Schubert, J.W.; Trotter, B.W.; Zhao, Z.; Sanders, J.M.; Smith, R.F.; McLoughlin, D.; Sharma, S.; Hall, D.L.; Walker, T.L.; Kershner, J.L.; , B. Characterization of non-nitrocatechol pan and isoform specific catechol-O-methyltransferase inhibitors and substrates (2012), ACS Chem. Neurosci., 3, 129-140.
[Zhu 2014] Zhu, X.; Jia, Y.H. Inhibition of catechol-O-methyltransferase (COMT) by myricetin, dihydromyricetin, and myricitrin (2014), Pharmazie, 69, 183-186.
[Qi 2015] Qi, Q.; Cao, L.; Li, F.; Wang, H.; Liu, H.; Hao, H.; Hao, K. Salvianolic acid B as a substrate and weak catechol-O-methyltransferase inhibitor in rats (2015), Xenobiotica, 45, 820-827.
[Harrison 2015] Harrison, S.T.; Poslusney, M.S.; Mulhearn, J.J.; Zhao, Z.; Kett, N.R.; Schubert, J.W.; Melamed, J.Y.; Allison, T.J.; Patel, S.B.; Sanders, J.M.; Sharma, S.; Smith, R.F.; Hall, D.L.; Robinson, R.G.; Sachs, N.A.; Hutson, P.H.; Wolkenberg, S.E.; Barrow, J.C. Synthesis and evaluation of heterocyclic catechol mimics as inhibitors of catechol-O-methyltransferase (COMT) (2015), ACS Med. Chem. Lett., 6, 318-323 .
[Zhao 2016] Zhao, Z.; Harrison, S.T.; Schubert, J.W.; Sanders, J.M.; Polsky-Fisher, S.; Zhang, N.R.; McLoughlin, D.; Gibson, C.R.; Robinson, R.G.; Sachs, N.A.; Kandebo, M.; Yao, L.; Smith, S.M.; Hutson, P.H.; Wolkenberg, S.E.; Barrow, J.C. Synthesis and optimization of N-heterocyclic pyridinones as catechol-O-methyltransferase (COMT) inhibitors (2016), Bioorg. Med. Chem. Lett., 26, 2952-2956 .
[Liang 2017] Liang, S.C.; Ge, G.B.; Xia, Y.L.; Pei-Pei, D.; Ping, W.; Qi, X.Y.; Cai-Xia, T.; Ling, Y. Inhibition of human catechol-O-methyltransferase-mediated dopamine O-methylation by daphnetin and its Phase II metabolites (2017), Xenobiotica, 47, 498-504 .